Lbr: innate immunity interactions
Curated in InnateDB. Organism: Mus musculus.

Eed physically associates with Lbr (physical association). coimmunoprecipitation, stem cell, embryo, PMID 24457600